A KEGG ortholog group

Name of this ortholog: small nucleolar RNA SNOR125
KEGG ortholog K28303
Symbol: SNOR125

## Genes in model organisms
- Arabidopsis thaliana (thale cress): AT3G08485, AT3G55485
